# S-adenosyl-L-methionine:dimethyl-selenide Se-methyltransferase
KEGG reaction R09370

Equation:
S-Adenosyl-L-methionine + Dimethyl selenide <=> S-Adenosyl-L-homocysteine + Trimethylselenonium

Compounds:
  S-Adenosyl-L-methionine (C00019, C15H22N6O5S)
  S-Adenosyl-L-homocysteine (C00021, C14H20N6O5S)
  Dimethyl selenide (C02535, C2H6Se)
  Trimethylselenonium (C18872, C3H9Se)

Substrate-product pairs:
  S-Adenosyl-L-methionine / S-Adenosyl-L-homocysteine (RC00003)
  Dimethyl selenide / Trimethylselenonium (RC02501)

Pathways:
  Selenocompound metabolism (map00450)

Enzymes:
  thioether S-methyltransferase (EC 2.1.1.96)

Orthologs:
  methyltransferase (INMT, TEMT, K00562): human INMT
